Relations of Homo sapiens SLC25A20 in PathBank, through Pathway Commons
These relations were computed from reaction records, so a cited paper may support only one of the underlying steps.

SLC25A20 catalyses a step that follows the step catalysed by FASN.